Gbp7 (MGI:MGI:2444421)
GO-CAM causal activity model. Organism: Mus musculus.

Annotated activities:
- Gbp7 acts causally upstream of or within defense response to Gram-positive bacterium [direct assay: PMID 18025219]
- Gbp7 acts causally upstream of or within cellular response to type II interferon [direct assay: PMID 18025219]
- Gbp7 acts causally upstream of or within adhesion of symbiont to host [direct assay: PMID 18025219]
- Gbp7 acts causally upstream of or within defense response to protozoan [mutant phenotype: PMID 21551061]
Other statements:
- Gbp7 (located in cytoplasmic vesicle) [direct assay: PMID 21551061]
- Gbp7 (located in symbiont-containing vacuole membrane) [direct assay: PMID 18025219]